# Neuronal nicotinic acetylcholine receptor complex, alpha3-alpha6-beta2-beta3
Organism: Homo sapiens
Complex Portal accession: CPX-2192
Also called: neuronal nicotinic acetylcholine-gated receptor-channel complex; ionotropic acetylcholine receptor complex; neuronal nicotinic acetylcholine-gated ion channel complex; neuronal nicotinic acetylcholine-gated cation channel complex; neuronal nicotinic cholinergic receptor complex; neuronal acetylcholine receptor; alpha3-alpha6-beta2-beta3; neuronal nicotinic acetylcholine-gated receptor complex
Assembly: Heteropentamer

A ligand-gated ion channel receptor complex that is sensitive to endogenous achetylcholine and exogenous nicotinic agents. Ligand binding causes a conformational change of the receptor resulting in the formation of a pore that is permeable to Na+ and/or Ca2+ (inward) and K+ (outward) thereby depolarising the neuron. Mediates fast, short-lived synaptic transmission of neurotransmitters. Upregulated by pro-inflammatory cytokines, like TNF-alpha.

Properties: Pentamer with probable stoichiometry of 2x alpha3-1x beta2-1x alpha5-1x beta3. The alpha subunit always supplies the ‘plus’-side of the ligand binding interface and determines ligand affinity whilst any subunit can supply the ‘minus’-binding side which determines ligand selectivity. At least two ligand binding sides are present. The beta3 subunit can only occupy the 5th position and does not contribute to the ligand binding interfaces. Each subunit has four transmembrane domains and the transmembrane domains 2 line the channel influencing channel conductance and ion selectivity. Signal sequences guide cotranslational assembly in the ER membrane. Palmitoylation of cysteine residues during assembly influence cell-specific expression on the plasma membrane. N-linked, NH2-terminal glycosylation is required for insertion into the plasma membrane. Phosphorylation of the cytoplasmic loop regulates assembly, expression and function. MW ~290 kD for pentamer.

Gene Ontology: acetylcholine binding (GO:0042166); acetylcholine-gated cation channel activity (GO:0022848); membrane depolarization (GO:0051899); nicotinic acetylcholine-gated receptor-channel complex (GO:0005892)

Components:
1. CHRNB2 processed chain (Neuronal acetylcholine receptor subunit beta-2, UniProt P17787-PRO_0000000379)
2. CHRNA3 processed chain (Neuronal acetylcholine receptor subunit alpha-3, UniProt P32297-PRO_0000000346)
3. CHRNB3 processed chain (Neuronal acetylcholine receptor subunit beta-3, UniProt Q05901-PRO_0000000383)
4. CHRNA6 processed chain (Neuronal acetylcholine receptor subunit alpha-6, UniProt Q15825-PRO_0000000360)

Ligands: acetylcholine (CHEBI:15355); nicotine (CHEBI:18723)
Disease: Epilepsy [EFO:0000474]; Susceptibility to nicotine dependence [EFO:0003768]: Long term nicotine use can lead to neural adaptation either through post-translational upregulation of receptors at the plasma membrane, especially the high-affinity alpha4-beta2 type, or desensitisation or permanent inactivation affecting endogenous acetylcholine activation and pre-synaptic dopamine release.; Susceptibility to develop lung cancer [EFO:0001071]
Rhea reactions: RHEA:34963, RHEA:29463, RHEA:29671
ChEMBL targets: CHEMBL2109233
Evidence: biological system reconstruction evidence based on paralogy evidence used in manual assertion (ECO:0005546)
References: PMID 11044728, PMID 10353988, PMID 25460185, PMID 19498417, PMID 19481063, PMID 10385679, PMID 19126755